KIF15 (kinesin family member 15)
Signalling relations curated in SPIKE. Organism: Homo sapiens.

Interacts with: CEP126 (Y2H) [PMID 16169070, 17145710]; VIM (IP) [PMID 16169070]; MAP1LC3A (IP) [PMID 16169070]; CHD3 (IP) [PMID 16169070]; MKI67 (Y2H) [PMID 10878014]